flavanone,[reduced NADPH---hemoprotein reductase]:oxygen oxidoreductase (flavone-forming)
KEGG reaction R12276

Equation
Flavanone + [Reduced NADPH---hemoprotein reductase] + Oxygen <=> Flavone + [Oxidized NADPH---hemoprotein reductase] + 2 H2O

Compounds
H2O (C00001, H2O)
Oxygen (C00007, O2)
Flavanone (C00766, C15H12O2)
[Reduced NADPH---hemoprotein reductase] (C03024)
[Oxidized NADPH---hemoprotein reductase] (C03161)
Flavone (C15608, C15H10O2)

Substrate-product pairs
Flavanone / Flavone (RC00717)

Enzymes
flavone synthase II (EC 1.14.19.76)
